mt-Tn (MGI:MGI:102479)
Organism: Mus musculus
Type: Gene Ontology causal activity model

Annotated activities:
- mt-Tn acts causally upstream of or within translational elongation [author statement supported by traceable reference: PMID 7332926]
- mt-Tn has triplet codon-amino acid adaptor activity [sequence similarity: PMID 7332926]
Other statements:
- mt-Tn (located in mitochondrion) [author statement supported by traceable reference: PMID 7332926]